Pathway figure: Poria cocos Extract from Mushrooms Stimulates Aquaporin-3 via the PI3K/Akt/mTOR Signaling Pathway
Paper: Poria cocos Extract from Mushrooms Stimulates Aquaporin-3 via the PI3K/Akt/mTOR Signaling Pathway. Sung-Gu Park, et al. Clin Cosmet Investig Dermatol. 2022;15:1919-1931. PMC9484496, F8

Caption: A signaling pathway by which EPC promotes AQP3 in HaCaT cells. EPC induced the PI3K/Akt activation. mTORC1 downstream target p70S6K and mTORC2 downstream target Akt Ser473 were activated by EPC, respectively. Finally, the level of intracellular AQP3 was increased by EPC via the PI3K/Akt/mTOR pathway.
